MNXR156550: Lipopolysaccharide with a short O-antigenconsisting of 15 repeat unitsgroup O:57 export

Reaction: Extracellular lipopolysaccharide group O:57 with a short O antigen polysaccharide (MNXM1092170) [side 1] = Extracellular lipopolysaccharide group O:57 with a short O antigen polysaccharide (MNXM1092170) [side 2]
Mass and charge balanced. Transport between compartments.

The same reaction in each source database:
- BiGG EX_LPS57_ST_e (Lipopolysaccharide with a short O-antigenconsisting of 15 repeat unitsgroup O:57 export): Extracellular lipopolysaccharide group O:57 with a short O antigen polysaccharide [model boundary] = Extracellular lipopolysaccharide group O:57 with a short O antigen polysaccharide [extracellular]
- BiGG LPS57TST (Lipopolysaccharide with a short O-antigen consisting of 15 repeat units group O:57 lpt translocase via ATP binding cassette): Extracellular lipopolysaccharide group O:57 with a short O antigen polysaccharide [extracellular] = Extracellular lipopolysaccharide group O:57 with a short O antigen polysaccharide [periplasm]
